# SF3B1
Organism: Homo sapiens
Identifier: O75533
Protein name: Splicing factor 3B subunit 1

Regulation collected from pathway and interaction resources:
1. DYRK1A (Dual specificity tyrosine-phosphorylation-regulated kinase 1A) activates SF3B1 [HPRD, HPRD-phos, PhosphoPoint, PhosphoSite, REACH, RLIMS-P, SIGNOR, Sparser, Wang, iPTMnet, phosphoELM; PMID 16512921, 20068231, 17081983, 18468476, 26192590]
2. CDK2 (Cyclin-dependent kinase 2) activates SF3B1 [BEL-Large-Corpus, HPRD, PhosphoSite, SIGNOR, iPTMnet, phosphoELM; PMID 12105215, 17081983, 30115685, 15212693]
3. DYRK1B (Dual specificity tyrosine-phosphorylation-regulated kinase 1B) acts on SF3B1 [HPRD, PhosphoSite, iPTMnet, phosphoELM; PMID 16512921, 17081983, 19796173]
4. ATR (Serine/threonine-protein kinase ATR) acts on SF3B1 [SPIKE; PMID 17478428]
5. CCNE2+CDK2 complex activates SF3B1 [SIGNOR; PMID 12105215]
6. MAPK8 (Mitogen-activated protein kinase 8) activates SF3B1 [NetworKIN, Wang; PMID 17570479]
7. MELK (Maternal embryonic leucine zipper kinase) acts on SF3B1 [HPRD, PhosphoPoint; PMID 16216881]
8. PPP1R8 (Nuclear inhibitor of protein phosphatase 1) activates SF3B1 [HPRD, Lit-BM-17, Wang; PMID 12105215]
9. Signalling regulators without a cited paper, each activates SF3B1: ARAF, MAPK10, PRKCZ, WEE1 [Wang]; CDK4 [PhosphoNetworks, Wang]
10. Signalling regulators without a cited paper, each acts on SF3B1: ATM [SPIKE]
11. FOXP3 (Forkhead box protein P3) regulates transcription of SF3B1 [HTRIdb; PMID 20554955]
12. SF1 (Splicing factor 1) induces transcription of SF3B1 [TRRUST; PMID 16376933]
13. Small molecules without a cited paper, each acts on SF3B1: 23725625, 36462 [CancerDrugsDB]
14. Phosphorylation at Thr142 by CDK2 [HPRD, PhosphoSite]
15. Phosphorylation at Thr211 by CDK2 [HPRD, PhosphoSite, phosphoELM]
16. Phosphorylation at Thr244 by CDK2 [BEL-Large-Corpus, HPRD, KEA, PhosphoSite, SIGNOR, phosphoELM; PMID 12105215, 17081983, 15212693]; CCNE2 [SIGNOR; PMID 12105215]
17. Phosphorylation at Thr248 by CDK2 [BEL-Large-Corpus, HPRD, KEA, PhosphoSite, SIGNOR, phosphoELM; PMID 12105215, 17081983, 15212693]; CCNE2 [SIGNOR; PMID 12105215]
18. Phosphorylation at Ser259 by CDK2 [HPRD, PhosphoSite, phosphoELM]
19. Phosphorylation at Thr261 by CDK2 [HPRD, PhosphoSite, phosphoELM]
20. Phosphorylation at Thr267 by CDK2 [HPRD, PhosphoSite, phosphoELM]
21. Phosphorylation at Thr273 by DYRK1A [HPRD, PhosphoSite, phosphoELM]
22. Phosphorylation at Thr313 by CDK2 [HPRD, KEA, PhosphoSite, SIGNOR, phosphoELM; PMID 12105215]; CCNE2 [SIGNOR; PMID 12105215]
23. Phosphorylation at Thr354 by CDK2 [HPRD, PhosphoSite, phosphoELM]
24. Phosphorylation at Thr426 by CDK2 [PhosphoSite]
25. Phosphorylation at Thr432 by CDK2 [HPRD, PhosphoSite, phosphoELM]
26. Phosphorylation at Thr434 by DYRK1A [HPRD, KEA, PhosphoSite, REACH, RLIMS-P, SIGNOR, Sparser, phosphoELM; PMID 16512921, 20068231, 17081983, 18468476, 26192590]; DYRK1B [HPRD, KEA, PhosphoSite, phosphoELM; PMID 16512921, 17081983]; CDK2 [HPRD, PhosphoSite, phosphoELM]
27. Phosphorylation at Thr436 by CDK2 [PhosphoSite, phosphoELM]
28. Binding partners, no direction known: HTATSF1 [HINT, IntAct; PMID 30567737, 32494006, 34822310, 35271311, 36797247, 38196034]; MYC [SPIKE; PMID 20936779]; RBM17 [DIP, HINT, IntAct, LMPID, Lit-BM-17; PMID 17589525, 33961781, 35271311, 37219487, 22365833, 16376933]; SF3A2 [HINT, SPIKE; PMID 29360106, 29361316, 30975767, 33243851, 34301950, 34822310, 35271311, 37165190, 38196034, 38778104, 17332742]; SF3B2 [BioGRID, HINT; PMID 32152280, 21981285, 29360106, 29361316, 30315277, 30975767, 32494006, 33243851, 33509932, 34301950, 34822310, 35271311, 36797247, 37165190, 38196034, 38484052, 38658629, 38778104]; SF3B3 [HINT, HPRD; PMID 21981285, 27720643, 28781166, 29360106, 29361316, 29491137, 29656923, 30315277, 30975767, 32494006, 33243851, 33509932, 34301950, 34822310, 35271311, 36797247, 37165190, 38196034, 38484052, 38658629, 38778104, 10490618, 11406595, 12234937]; SF3B6 [BioGRID, DIP, HINT, IntAct, Lit-BM-17; PMID 11500380, 16432215, 21062891, 27720643, 29360106, 29361316, 30315277, 32494006, 33243851, 33509932, 34822310, 35271311, 38484052, 38658629, 38778104, 12234937, 22365833]; SMAD1 [HPRD, SPIKE; PMID 15231748]; SMAD5 [HPRD, SPIKE; PMID 15231748]; SMAD9 [HPRD, SPIKE; PMID 15231748]; SMNDC1 [HINT, IntAct, SPIKE; PMID 17353931, 33961781, 35271311, 17145710]; SNIP1 [HINT, HPRD, Lit-BM-17, SPIKE; PMID 29360106, 33243851, 33509932, 15231748, 22365833]; SNRNP40 [HINT, SPIKE; PMID 17353931, 35271311, 17145710]; SNRPN [HINT, IntAct, SPIKE; PMID 17353931, 33961781, 17145710]; U2AF2 [HINT, SPIKE; PMID 27720643, 35780835, 16713569]; WBP4 [DOMINO, SPIKE; PMID 16055720]; WWOX [DOMINO, SPIKE; PMID 16055720]

Intercellular roles and location: intracellular, transmembrane